EC 7.2.2.19: H+/K+-exchanging ATPase (BRENDA) (part 4 of 5)
Reaction: ATP + H2O + H+[side 1] + K+[side 2] = ADP + phosphate + H+[side 2] + K+[side 1]

Protein in Homo sapiens: studied in [Grishin 1999, Crambert 2002, Kraut 2001, Modyanov 2003, Johansson 2004, Swarts 2007, Vesper 2009, Fujii 2009, Shin 2009, Fang 2013, Liu 2014, Wang 2015]; ATP4A (P20648) [Chourasia 2005]; ATP12A (P54707) [Lerner 2006]
Reaction and mechanism in Homo sapiens: ATP + H2O + H+[side 1] + K+[side 2] = ADP + phosphate + H+[side 2] + K+[side 1] (orientation of the subunits in the membrane towards cytoplasmic and periplasmic sides and reaction mechanism, detailed overview) [Shin 2009]
Natural substrates and products in Homo sapiens: ATP + H2O + H+/in + K+/out -> ADP + phosphate + H+/out + K+/in (H+,K+-ATPase family of ion pumps is an essential component of the kidneys K+ and H+ transporting machinery, under normal circumstances as well as during adaption to physiological stress) [Grishin 1999]; ATP + H2O + H+/in + K+/out -> ADP + phosphate + H+/out + K+/in (isoform HKalpha(1) and HKalpha(4) are present in the collecting ducts of the human kidney and might contribute to H+ and K+ transport by the kidney) [Kraut 2001]; ATP + H2O + H+/in + K+/out -> ADP + phosphate + H+/out + K+/in [Swarts 2007, Vesper 2009, Fang 2013, Liu 2014, Wang 2015]; ATP + H2O + H+/in + K+/out -> ADP + phosphate + H+/out + K+/in (K+-Cl- cotransporter KCC4 and H+,K+-ATPase are the main machineries for basal HCl secretion in the apical canalicular membrane of the resting parietal cell, overview) [Fujii 2009]; the K+-Cl- cotransport by KCC4 is tightly coupled with H+/K+ antiport by H+,K+-ATPase [Fujii 2009]; ATP + H2O + H+/in + K+/out -> ADP + phosphate + H+/out + K+/in (the H,K-ATPase is the final step of acid secretion) [Shin 2009]; a K+ efflux channel is associated with the gastric H,K-ATPase, KCNQ1-KCNE2 appears to be the K+ efflux channel that is essential for gastric acid secretion [Shin 2009]
Substrates and products in Homo sapiens: ATP + H2O + H+/in + K+/out -> ADP + phosphate + H+/out + K+/in [Grishin 1999, Crambert 2002, Kraut 2001, Fujii 2009, Shin 2009]; the enzyme can transport Na+ in exchange for K+ [Crambert 2002]; ATP + H2O + H+/in + K+/out -> ADP + phosphate + H+/out + K+/in (the enzyme can function as Na/K exchanger) [Modyanov 2003]
Cofactors in Homo sapiens: ATP [Vesper 2009, Fujii 2009, Shin 2009]
Metals and ions in Homo sapiens: H3O+ binds to the E1 conformation of the alpha-subunit of gastric proton pump, interaction similar to K+ interaction [Chourasia 2005]; K+ [Chourasia 2005]; Na+ [Chourasia 2005]; K+ (low activation by K+, but stimulates enzyme dephosphorylation) [Swarts 2007]; Mg2+ (required for ATPase activity) [Swarts 2007]; Na+ (activates, stimulates enzyme dephosphorylation) [Swarts 2007]; NH4+ (best activating cation, stimulates enzyme dephosphorylation) [Swarts 2007]; Mg2+ (required) [Fujii 2009, Shin 2009]
Inhibitors (-) in Homo sapiens: bufalin [Modyanov 2003]; digitoxin [Modyanov 2003]; digoxin [Modyanov 2003]; almost resistant to digoxigenin and ouabagenin [Modyanov 2003]; proscillaridin A [Modyanov 2003]; oligomycin (increases the phosphorylation of the enzyme and the sensitivity of the phosphorylated intermediate to AD inhibiting the conversion of E1P to E2P) [Swarts 2007]; oubain [Swarts 2007]; SCH 28080 (inhibits the NH4+-stimulated activity) [Swarts 2007]; vanadate [Swarts 2007]; esomeprazole [Vesper 2009, Shin 2009]; lansoprazole [Vesper 2009, Shin 2009]; Omeprazole [Vesper 2009, Shin 2009, Fang 2013, Wang 2015]; pantoprazole [Vesper 2009, Shin 2009]; rabeprazole [Vesper 2009, Shin 2009]; (R)-(+)-[(2-n-butyl-6,7-dichloro-2-cyclopentyl-2,3-dihydro-1-oxo-1H-inden-5-yl)oxy]acetic acid (a K+-Cl- cotransport, KCC, inhibitor, inhibits the enzyme in intact apical canalicular membranes, not in lealy membranes, via inhibition of the K+-Cl- cotransport) [Fujii 2009]; 2-methyl-8-(phenylmethoxy)imidazo[1,2-a]pyridine-3-acetonitrile (i.e. SCH28080) [Fujii 2009, Shin 2009]; BYK36399 [Shin 2009]; inhibitor binding and inhibition kinetics [Shin 2009]; N-methyl-BYK36399 [Shin 2009]; timoprazole [Shin 2009]; 2-phenyl-6,7-dihydrobenzofuran-4(5H)-one oxime [Fang 2013]; BMT-1 (i.e. 2-(1H-benzimidazol-2-yl)-4,5,6,7-tetrahydro-2H-indazol-3-ol) [Liu 2014]; SCH28080 [Wang 2015]
Ki in Homo sapiens: Ki-values of about 0.001 mM: bufalin, proscillaridin A. Digoxin and digitoxin show Ki-values of about 0.01 mM on ATPase reaction and of about 0.005 mM on phosphatase activity [Modyanov 2003]
IC50 in Homo sapiens: 0.0008 mM for vanadate (pH 7.0, 37°C, recombinant enzyme, in presence of 100 mM Na+) [Swarts 2007]; 0.0013 mM for vanadate (pH 7.0, 37°C, recombinant enzyme, in presence of 10 mM NH4+) [Swarts 2007]; 0.0016 mM for vanadate (pH 7.0, 37°C, recombinant enzyme, in presence of 10 mM K+) [Swarts 2007]; 0.003 mM for oligomycin (pH 7.0, 37°C, recombinant enzyme, in presence of 10 mM NH4+, or 10 mM K+, or 100 mM Na+) [Swarts 2007]; 0.02 mM for SCH 28080 (pH 7.0, 37°C, recombinant enzyme, in presence of 100 mM Na+) [Swarts 2007]; 0.03 mM for SCH 28080 (pH 7.0, 37°C, recombinant enzyme, in presence of 10 mM NH4+) [Swarts 2007]; 0.06 mM for oubain (pH 7.0, 37°C, recombinant enzyme, in presence of 100 mM Na+) [Swarts 2007]; 0.4 mM for oubain (pH 7.0, 37°C, recombinant enzyme, in presence of 10 mM NH4+) [Swarts 2007]; 4 mM for SCH 28080 (above, pH 7.0, 37°C, recombinant enzyme, in presence of 10 mM K+) [Swarts 2007]; 8 mM for oubain (above, pH 7.0, 37°C, recombinant enzyme, in presence of 10 mM K+) [Swarts 2007]
KM in Homo sapiens: 0.06 mM for ATP (pH 7.0, 37°C, recombinant enzyme, in presence of 100 mM Na+) [Swarts 2007]; 0.4 mM for ATP (pH 7.0, 37°C, recombinant enzyme, in presence of 10 mM NH4+) [Swarts 2007]; 1 mM for K+ (pH 7.0, 37°C, recombinant enzyme, in presence of 10 mM K+) [Swarts 2007]; 1.2 mM for ATP (pH 7.0, 37°C, recombinant enzyme, in presence of 10 mM K+) [Swarts 2007]; 2 mM for K+ (pH 7.0, 37°C, recombinant enzyme, in presence of 10 mM NH4+) [Swarts 2007]; 20 mM for K+ (pH 7.0, 37°C, recombinant enzyme, in presence of 100 mM Na+) [Swarts 2007]
Specific activity in Homo sapiens: 0.186 µmol/min/mg (partially purified recombinant enzyme, in presence of 10 mM K+) [Swarts 2007]; 0.611 µmol/min/mg (partially purified recombinant enzyme, in presence of 100 mM Na+) [Swarts 2007]; 0.685 µmol/min/mg (partially purified recombinant enzyme, in presence of 10 mM NH4+) [Swarts 2007]
Localisation in Homo sapiens: plasma membrane [Lerner 2006]; basal plasma membrane (enzyme expression 39% of that in microvillus detected by Western blot analysis, not detectable by immunocytochemistry) [Johansson 2004]; microvillus [Johansson 2004]; membrane [Swarts 2007, Vesper 2009, Fujii 2009]; membrane (apical membrane, cytoplasmic tubular membranes in the resting state) [Shin 2009]; microvillus (microvilli of the expanded secretory canaliculus in the stimulated state of the parietal cell) [Shin 2009]
Source tissue in Homo sapiens: kidney [Grishin 1999, Johansson 2004]; skin [Grishin 1999]; stomach [Grishin 1999, Swarts 2007, Vesper 2009, Shin 2009]; kidney (isoform Hkalpha(1) and Hkalpha(4) are present in the collecting ducts of the human kidney) [Kraut 2001]; placenta [Johansson 2004]; syncytiotrophoblast [Johansson 2004]; oxyntic cell [Vesper 2009, Shin 2009]; HEK-293 cell [Fujii 2009]; oxyntic cell (stimulation-associated vesicles of apical canalicular membrane) [Fujii 2009]; renal medulla [Shin 2009]; T-cell [Liu 2014]; CAPAN-1 cell [Wang 2015]; pancreas [Wang 2015]
Post-translational modification in Homo sapiens: phosphoprotein (the steady-state phopshorylation level of the enzyme decreases with increasing pH, K+ and Na+ concentration, but nearly doubles in presence of oligomycin, Na+, K+, and NH4+ stimulate enzyme dephosphorylation) [Swarts 2007]; glycoprotein (N-glycosylation of the beta subunit) [Shin 2009]; glycoprotein [Wang 2015]
Variants in Homo sapiens: point mutations of chimeras, single point mutation between the third and 4th transmembrane spanning domain redirects the enzyme to the basolateral membrane [Lerner 2006]; K791S (the mutation greatly reduces enzyme activity as well as increases the Ki for 2-methyl-8-(phenylmethoxy)imidazo[1,2-a]pyridine-3-acetonitrile) [Shin 2009]; mutations towards the exoplasmic surface of TM4, TM5, TM6, the loop between TM5 and TM6, and one site at the end of TM8 altered either the Ki or change the nature of inhibition from strictly competitive to mixed or even non-competitive without affecting ion affinity [Shin 2009]
Subunits in Homo sapiens: nongastric H+-K+-ATPase: transport properties of ATP1al1 assembled with different beta-subunits. The type of beta-subunit associated has a global structural influence on nongastric H+-K+-ATPase alpha-subunit. Beta-Subunits influence to a lesser extent the transport properties of nongastric H+-K+-ATPases than that of Na+-K+-ATPase [Crambert 2002]; beta1 is not only a subunit of the Na,K-ATPase, but also serves as an authenthic subunit of nongastric H,K-ATPase [Modyanov 2003]; heterodimer (alphabeta structure, determination of the primary structure of the gastric H,K-ATPase alpha subunit containing the catalytic site, sequence comparison) [Shin 2009]; a cluster of intramembranal carboxylic amino acids is located in the middle of the transmembrane segments TM4, TM5,TM6, and TM8 of the alpha-subunit that contains the ion binding domain in this enzyme and the ATPase [Shin 2009]; x * 70000, beta-subunit ATP4B, SDS-PAGE [Liu 2014]; x * 100000, subunit HKalpha2, SDS-PAGE [Wang 2015]; x * 115000, subunit HKalpha1, SDS-PAGE [Wang 2015]; x * 35000, subunit HKbeta, SDS-PAGE [Wang 2015]
Molecular weight in Homo sapiens: 114000 Da (Western blot analysis) [Johansson 2004]; 70000 Da (x * 70000, beta-subunit ATP4B, SDS-PAGE) [Liu 2014]; 35000 Da (x * 35000, subunit HKbeta, SDS-PAGE) [Wang 2015]; 100000 Da (x * 100000, subunit HKalpha2, SDS-PAGE) [Wang 2015]; 115000 Da (x * 115000, subunit HKalpha1, SDS-PAGE) [Wang 2015]
pH optimum in Homo sapiens: 7 (assay at) [Swarts 2007]; 7.4 (assay at) [Fujii 2009]
Temperature optimum in Homo sapiens: 37 °C (assay at) [Swarts 2007]; 25 °C (assay at) [Fujii 2009]
Cloning in Homo sapiens: expression in Xenopus oocytes [Crambert 2002]; expression of several chimeras between ATP1AL1 and the Na,K-ATPase in MDCK cells [Lerner 2006]; overexpression in Sf-21 cells as a control [Johansson 2004]; expression of non-gastric enzyme in Spodoptera frugiperda Sf9 cells via baculovirus transfection, co-expression with the Rattus norvegicus beta1 subunit of Na,K-ATPase [Swarts 2007]
Purification in Homo sapiens: recombinant non-gastric enzyme partially from Spodoptera frugiperda Sf9 cells by membrane preparation [Swarts 2007]
Application in Homo sapiens: the non-gastric H,K-ATPase contains similar sorting motifs in close proximity to the 4th transmembrane spanning domain than the gastric H,K-ATPase, short extracellular loop between the third and the 4th transmembrane spanning domain is critical for the pump´s apical delivery [Lerner 2006]
Names used in Homo sapiens: ATP1al1 [Crambert 2002, Lerner 2006, Johansson 2004]; nongastric H+-K+-ATPase [Crambert 2002]; H+-K+-ATPase [Kraut 2001]; nongastric H,K-ATPase [Modyanov 2003]; gastric H+K+-ATPase [Chourasia 2005]; non-gastric H,K-ATPase [Lerner 2006, Swarts 2007]; non-gastric H+/K+ATPase [Johansson 2004]; the enzyme belongs to the P-type ATPases [Swarts 2007]; gastric proton pump [Vesper 2009]; H+/K+-ATPase [Vesper 2009, Fang 2013, Wang 2015]; H+K+-ATPase [Fujii 2009]; gastric HK-ATPase [Shin 2009]; the enzyme is a member of the P2-type ATPase family [Shin 2009]; ATP4B (H+/K+-ATPase beta-subunit) [Liu 2014]; H+,K+-ATPase [Liu 2014]; H+/K+ pump [Wang 2015]; HKalpha1 (gastric alpha subunit) [Wang 2015]; HKalpha2 (non-gastric alpha subunit) [Wang 2015]; HKbeta (gastric beta subunit) [Wang 2015]

Protein in Ovis aries: studied in [Siddaraju 2007, Rakesh 2016, Badanavalu Chandrashekar 2016]
Natural substrates and products in Ovis aries: ATP + H2O + H+/in + K+/out -> ADP + phosphate + H+/out + K+/in [Siddaraju 2007]; ATP + H2O + H+[side 1] + K+[side 2] -> ADP + phosphate + H+[side 2] + K+[side 1] [Rakesh 2016, Badanavalu Chandrashekar 2016]
Metals and ions in Ovis aries: Mg2+ (required) [Siddaraju 2007]
Inhibitors (-) in Ovis aries: 4-coumaric acid [Siddaraju 2007]; caffeic acid [Siddaraju 2007]; Cinnamic acid [Siddaraju 2007]; ferulic acid [Siddaraju 2007]; gallic acid [Siddaraju 2007]; gentisic acid [Siddaraju 2007]; ginger hydrolysed phenolic fraction (of ginger, Zingiber officinale, rhizome, constituted by cinnamic (48%), 4-coumaric (34%) and caffeic (6%) acids as major phenolic acids, as potent inhibitors of gastric cell proton potassium ATPase activity and Helicobacter pylori growth, exhibiting strong antioxidant potency, overview) [Siddaraju 2007]; ginger-free phenolic fraction (the fraction is constituted by syringic (38%), gallic (18%) and cinnamic (14%) acids, as potent inhibitors of gastric cell proton potassium ATPase activity and Helicobacter pylori growth, exhibiting strong antioxidant potency, overview) [Siddaraju 2007]; lansoprazole [Siddaraju 2007]; determination of minimal inhibitory concentration, MIC, values [Siddaraju 2007]; protocatechuic acid [Siddaraju 2007]; syringic acid [Siddaraju 2007]; 3-(4-oxo-3,4-dihydroquinazolin-2-yl)-N'-(3,4,5-trihydroxybenzylidene)propanehydrazide [Rakesh 2016]; 3-(4-oxo-3,4-dihydroquinazolin-2-yl)-N'-(3,4,5trimethoxybenzylidene)propanehydrazide [Rakesh 2016]; 3-(4-oxo-3,4-dihydroquinazolin-2-yl)propanehydrazide [Rakesh 2016]; 4-(4-oxo-3,4-dihydroquinazolin-2-yl)-N'(3,4,5trimethoxybenzylidene)butanehydrazide [Rakesh 2016]; 4-(4-oxo-3,4-dihydroquinazolin-2-yl)-N'-(3,4,5-trihydroxybenzylidene)butanehydrazide [Rakesh 2016]; 4-(4-oxo-3,4-dihydroquinazolin-2-yl)butanehydrazide [Rakesh 2016]; N'-(2,3-dibromobenzyliden)-3-(4-oxo-3,4-dihydroquinazolin-2-yl)propane hydrazide [Rakesh 2016]; N'-(2,3-dibromobenzyliden)-4-(4-oxo-3,4-dihydroquinazolin-2-yl)butanehydrazide [Rakesh 2016]; N'-(2,4-dichlorobenzyliden)-3-(4-oxo-3,4-dihydroquinazolin-2-yl)propane hydrazide [Rakesh 2016]; N'-(2,4-dichlorobenzylidene)-4-(4-oxo-3,4-dihydroquinazolin-2-yl)butanehydrazide [Rakesh 2016]; N'-(2,4-difluorobenzyliden)-3-(4-oxo-3,4-dihydroquinazolin-2-yl)propane hydrazide [Rakesh 2016]; N'-(2,4-difluorobenzylidene)-4-(4-oxo-3,4-dihydroquinazolin-2-yl)butanehydrazide [Rakesh 2016]; N'-(2-chloro-6-fluorobenzylidene)-3-(4-oxo-3,4-dihydroquinazolin-2-yl)butane hydrazide [Rakesh 2016]; N'-(2-chloro-6-fluorobenzylidene)-3-(4-oxo-3,4-dihydroquinazolin-2-yl)propane hydrazide [Rakesh 2016]; N'-(2-fluoro-5-nitrobenzyliden)-3-(4-oxo-3,4-dihydroquinazolin-2-yl)propane hydrazide [Rakesh 2016]; N'-(2-fluoro-5-nitrobenzyliden)-4-(4-oxo-3,4-dihydroquinazolin-2-yl)butanehydrazide [Rakesh 2016]
Inhibitors (-) in Ovis aries: N'-(3,4-dihydroxy-5-methoxybenzylidene)-3-(4-oxo-3,4-dihydroquinazolin-2-yl)propanehydrazide [Rakesh 2016]; N'-(3,4-dihydroxy-5-methoxybenzylidene)-4-(4-oxo-3,4-dihydroquinazolin-2-yl)butanehydrazide [Rakesh 2016]; N'-(4-chlorobenzylidene)-3-(4-oxo-3,4-dihydroquinazolin-2-yl)propanehydrazide [Rakesh 2016]; N'-(4-chlorobenzylidene)-4-(4-oxo-3,4-dihydroquinazolin-2-yl)butanehydrazide [Rakesh 2016]; N'-(4-hydroxy-3-methoxybenzylidene)-3-(4-oxo-3,4-dihydroquinazolin-2-yl)propanehydrazide [Rakesh 2016]; N'-(4-hydroxy-3-methoxybenzylidene)-4-(4-oxo-3,4-dihydroquinazolin-2-yl) butanehydrazide [Rakesh 2016]; N'-(4-hydroxybenzylidene)-3-(4-oxo-3,4-dihydroquinazolin-2-yl)propanehydrazide [Rakesh 2016]; N'-(4-hydroxybenzylidene)-4-(4-oxo-3,4-dihydroquinazolin-2-yl)butanehydrazide [Rakesh 2016]; N'-(4-methoxybenzylidene)-3-(4-oxo-3,4-dihydroquinazolin-2-yl)propanehydrazide [Rakesh 2016]; N'-(4-methoxybenzylidene)-4-(4-oxo-3,4-dihydroquinazolin-2-yl)butanehydrazide [Rakesh 2016]; N'-(4-nitrobenzylidene)-3-(4-oxo-3,4-dihydroquinazolin-2-yl)propanehydrazide [Rakesh 2016]; N'-(4-nitrobenzylidene)-4-(4-oxo-3,4-dihydroquinazolin-2-yl)butanehydrazide [Rakesh 2016]; N'-benzylidene-3-(4-oxo-3,4-dihydroquinazolin-2-yl)propanehydrazide [Rakesh 2016]; N'-benzylidene-4-(4-oxo-3,4-dihydroquinazolin-2-yl)butanehydrazide [Rakesh 2016]; N-(4-fluorobenzylidene)-3-(4-oxo-3,4-dihydroquinazolin-2-yl)butane hydrazide [Rakesh 2016]; N-(4-fluorobenzylidene)-3-(4-oxo-3,4-dihydroquinazolin-2-yl)propane hydrazide [Rakesh 2016]; Omeprazole [Rakesh 2016]; lansoprazole (IC50 value of 0.0193 mg/ml) [Badanavalu Chandrashekar 2016]; potato galactan polysaccharide (potent inhibitory activity with an IC50 value of 0.42 mg/ml in vitro) [Badanavalu Chandrashekar 2016]
IC50 in Ovis aries: 0.0015 mM for ginger hydrolysed phenolic fraction (pH 6.5, 37°C) [Siddaraju 2007]; 0.0027 mM for caffeic acid (pH 6.5, 37°C) [Siddaraju 2007]; 0.0029 mM for ginger-free phenolic fraction (pH 6.5, 37°C) [Siddaraju 2007]; 0.015 mM for Cinnamic acid (pH 6.5, 37°C) [Siddaraju 2007]; 0.0193 mM for lansoprazole (pH 6.5, 37°C) [Siddaraju 2007]; 0.034 mM for ferulic acid (pH 6.5, 37°C) [Siddaraju 2007]; 0.037 mM for syringic acid (pH 6.5, 37°C) [Siddaraju 2007]; 0.04 mM for 4-coumaric acid (pH 6.5, 37°C) [Siddaraju 2007]; 0.047 mM for protocatechuic acid (pH 6.5, 37°C) [Siddaraju 2007]; 0.059 mM for gentisic acid (pH 6.5, 37°C) [Siddaraju 2007]; 0.132 mM for gallic acid (pH 6.5, 37°C) [Siddaraju 2007]; 0.01 mM for 4-(4-oxo-3,4-dihydroquinazolin-2-yl)-N'-(3,4,5-trihydroxybenzylidene)butanehydrazide (at pH 7.5 and 37°C) [Rakesh 2016]; 0.014 mM for 4-(4-oxo-3,4-dihydroquinazolin-2-yl)-N'(3,4,5trimethoxybenzylidene)butanehydrazide (at pH 7.5 and 37°C) [Rakesh 2016]; 0.015 mM for 3-(4-oxo-3,4-dihydroquinazolin-2-yl)-N'-(3,4,5-trihydroxybenzylidene)propanehydrazide (at pH 7.5 and 37°C) [Rakesh 2016]; 0.022 mM for 3-(4-oxo-3,4-dihydroquinazolin-2-yl)-N'-(3,4,5trimethoxybenzylidene)propanehydrazide (at pH 7.5 and 37°C) [Rakesh 2016]; 0.024 mM for N'-(3,4-dihydroxy-5-methoxybenzylidene)-4-(4-oxo-3,4-dihydroquinazolin-2-yl)butanehydrazide (at pH 7.5 and 37°C) [Rakesh 2016]; 0.029 mM for N'-(3,4-dihydroxy-5-methoxybenzylidene)-3-(4-oxo-3,4-dihydroquinazolin-2-yl)propanehydrazide (at pH 7.5 and 37°C) [Rakesh 2016]; 0.032 mM for N'-(4-hydroxy-3-methoxybenzylidene)-4-(4-oxo-3,4-dihydroquinazolin-2-yl) butanehydrazide (at pH 7.5 and 37°C) [Rakesh 2016]; 0.037 mM for N'-(4-hydroxy-3-methoxybenzylidene)-3-(4-oxo-3,4-dihydroquinazolin-2-yl)propanehydrazide (at pH 7.5 and 37°C) [Rakesh 2016]; 0.041 mM for N'-(4-methoxybenzylidene)-4-(4-oxo-3,4-dihydroquinazolin-2-yl)butanehydrazide (at pH 7.5 and 37°C) [Rakesh 2016]; 0.051 mM for N'-(4-hydroxybenzylidene)-4-(4-oxo-3,4-dihydroquinazolin-2-yl)butanehydrazide (at pH 7.5 and 37°C) [Rakesh 2016]; 0.054 mM for N'-(4-methoxybenzylidene)-3-(4-oxo-3,4-dihydroquinazolin-2-yl)propanehydrazide (at pH 7.5 and 37°C) [Rakesh 2016]; 0.06 mM for N'-(4-hydroxybenzylidene)-3-(4-oxo-3,4-dihydroquinazolin-2-yl)propanehydrazide (at pH 7.5 and 37°C) [Rakesh 2016]; 0.127 mM for N'-(4-nitrobenzylidene)-4-(4-oxo-3,4-dihydroquinazolin-2-yl)butanehydrazide (at pH 7.5 and 37°C) [Rakesh 2016]; 0.129 mM for N'-(2-fluoro-5-nitrobenzyliden)-3-(4-oxo-3,4-dihydroquinazolin-2-yl)propane hydrazide (at pH 7.5 and 37°C) [Rakesh 2016]
IC50 in Ovis aries: 0.131 mM for N'-(2,4-dichlorobenzylidene)-4-(4-oxo-3,4-dihydroquinazolin-2-yl)butanehydrazide (at pH 7.5 and 37°C) [Rakesh 2016]; 0.134 mM for N'-(4-chlorobenzylidene)-4-(4-oxo-3,4-dihydroquinazolin-2-yl)butanehydrazide (at pH 7.5 and 37°C) [Rakesh 2016]; 0.139 mM for N'-(2,3-dibromobenzyliden)-4-(4-oxo-3,4-dihydroquinazolin-2-yl)butanehydrazide (at pH 7.5 and 37°C) [Rakesh 2016]; 0.14 mM for N'-(4-nitrobenzylidene)-3-(4-oxo-3,4-dihydroquinazolin-2-yl)propanehydrazide (at pH 7.5 and 37°C) [Rakesh 2016]; 0.142 mM for N'-(2-fluoro-5-nitrobenzyliden)-4-(4-oxo-3,4-dihydroquinazolin-2-yl)butanehydrazide (at pH 7.5 and 37°C) [Rakesh 2016]; 0.144 mM for N'-(2-chloro-6-fluorobenzylidene)-3-(4-oxo-3,4-dihydroquinazolin-2-yl)butane hydrazide (at pH 7.5 and 37°C) [Rakesh 2016]; 0.146 mM for N'-(2,4-dichlorobenzyliden)-3-(4-oxo-3,4-dihydroquinazolin-2-yl)propane hydrazide (at pH 7.5 and 37°C) [Rakesh 2016]; 0.151 mM for N'-(2,3-dibromobenzyliden)-3-(4-oxo-3,4-dihydroquinazolin-2-yl)propane hydrazide (at pH 7.5 and 37°C) [Rakesh 2016]; 0.152 mM for N'-(4-chlorobenzylidene)-3-(4-oxo-3,4-dihydroquinazolin-2-yl)propanehydrazide (at pH 7.5 and 37°C) [Rakesh 2016]; 0.16 mM for N'-(2-chloro-6-fluorobenzylidene)-3-(4-oxo-3,4-dihydroquinazolin-2-yl)propane hydrazide (at pH 7.5 and 37°C) [Rakesh 2016]; 0.16 mM for N-(4-fluorobenzylidene)-3-(4-oxo-3,4-dihydroquinazolin-2-yl)butane hydrazide (at pH 7.5 and 37°C) [Rakesh 2016]; 0.169 mM for N'-(2,4-difluorobenzylidene)-4-(4-oxo-3,4-dihydroquinazolin-2-yl)butanehydrazide (at pH 7.5 and 37°C) [Rakesh 2016]; 0.17 mM for N-(4-fluorobenzylidene)-3-(4-oxo-3,4-dihydroquinazolin-2-yl)propane hydrazide (at pH 7.5 and 37°C) [Rakesh 2016]; 0.18 mM for N'-(2,4-difluorobenzyliden)-3-(4-oxo-3,4-dihydroquinazolin-2-yl)propane hydrazide (at pH 7.5 and 37°C) [Rakesh 2016]; 0.197 mM for N'-benzylidene-4-(4-oxo-3,4-dihydroquinazolin-2-yl)butanehydrazide (at pH 7.5 and 37°C) [Rakesh 2016]; 0.21 mM for N'-benzylidene-3-(4-oxo-3,4-dihydroquinazolin-2-yl)propanehydrazide (at pH 7.5 and 37°C) [Rakesh 2016]; 0.241 mM for 4-(4-oxo-3,4-dihydroquinazolin-2-yl)butanehydrazide (at pH 7.5 and 37°C) [Rakesh 2016]; 0.248 mM for 3-(4-oxo-3,4-dihydroquinazolin-2-yl)propanehydrazide (at pH 7.5 and 37°C) [Rakesh 2016]
Localisation in Ovis aries: membrane [Siddaraju 2007]
Source tissue in Ovis aries: stomach (mucosa) [Siddaraju 2007]; stomach [Rakesh 2016, Badanavalu Chandrashekar 2016]
pH optimum in Ovis aries: 6.5 (assay at) [Siddaraju 2007]
Temperature optimum in Ovis aries: 37 °C (assay at) [Siddaraju 2007]
Names used in Ovis aries: gastric H+,K+-ATPase [Siddaraju 2007]; H+/K+-ATPase [Rakesh 2016]; H+, K+-ATPase [Badanavalu Chandrashekar 2016]

Protein in Canis lupus familiaris: studied in [Reyes-Chilpa 2006, Shin 2009]
Reaction and mechanism in Canis lupus familiaris: ATP + H2O + H+[side 1] + K+[side 2] = ADP + phosphate + H+[side 2] + K+[side 1] (orientation of the subunits in the membrane towards cytoplasmic and periplasmic sides and reaction mechanism, detailed overview) [Shin 2009]
Natural substrates and products in Canis lupus familiaris: ATP + H2O + H+/in + K+/out -> ADP + phosphate + H+/out + K+/in [Reyes-Chilpa 2006]; ATP + H2O + H+/in + K+/out -> ADP + phosphate + H+/out + K+/in (the H,K-ATPase is the final step of acid secretion) [Shin 2009]; a K+ efflux channel is associated with the gastric H,K-ATPase, KCNQ1-KCNE2 appears to be the K+ efflux channel that is essential for gastric acid secretion [Shin 2009]
Substrates and products in Canis lupus familiaris: ATP + H2O + H+/in + K+/out -> ADP + phosphate + H+/out + K+/in [Shin 2009]
Cofactors in Canis lupus familiaris: ATP [Shin 2009]
Metals and ions in Canis lupus familiaris: Mg2+ (required) [Reyes-Chilpa 2006, Shin 2009]
Inhibitors (-) in Canis lupus familiaris: 1,3,5,6-tetrahydroxy-2-(3-hydroxy-3-methylbutyl)-xanthone (a xanthone isolated from Calophyllum brasiliense leaves) [Reyes-Chilpa 2006]; 1-hydroxy-3,5,6-tri-O-acetyl-2(3,3-dimethyl-allyl)-xanthone (a xanthone isolated from Calophyllum brasiliense leaves) [Reyes-Chilpa 2006]; 6-desoxyjacareubin (a xanthone isolated from Calophyllum brasiliense leaves) [Reyes-Chilpa 2006]; jacareubin (a xanthone isolated from Calophyllum brasiliense leaves) [Reyes-Chilpa 2006]; lonchocarpin (a chalcone isolated from Lonchocarpus guatemalensis roots) [Reyes-Chilpa 2006]; mammea A/BA (a coumarin isolated from Calophyllum brasiliense leaves) [Reyes-Chilpa 2006]; mammea C/OA (a coumarin isolated from Calophyllum brasiliense leaves) [Reyes-Chilpa 2006]; minimiflorin (a flavonoid isolated from Lonchocarpus oaxacensis roots) [Reyes-Chilpa 2006]; mundulin (a flavonoid isolated from Lonchocarpus oaxacensis roots) [Reyes-Chilpa 2006]; Omeprazole [Reyes-Chilpa 2006, Shin 2009]; 2-methyl-8-(phenylmethoxy)imidazo[1,2-a]pyridine-3-acetonitrile (i.e. SCH28080) [Shin 2009]; BYK36399 [Shin 2009]; esomeprazole [Shin 2009]; lansoprazole [Shin 2009]; inhibitor binding and inhibition kinetics [Shin 2009]; N-methyl-BYK36399 [Shin 2009]; pantoprazole [Shin 2009]; rabeprazole [Shin 2009]; timoprazole [Shin 2009]
IC50 in Canis lupus familiaris: 0.0096 mM for minimiflorin (pH 7.4, 37°C) [Reyes-Chilpa 2006]; 0.0467 mM for jacareubin (pH 7.4, 37°C) [Reyes-Chilpa 2006]; 0.07 mM for mundulin (pH 7.4, 37°C) [Reyes-Chilpa 2006]; 0.1095 mM for mammea A/BA (pH 7.4, 37°C) [Reyes-Chilpa 2006]; 0.171 mM for (2E)-1-(5-hydroxy-2,2-dimethyl-2H-chromen-6-yl)-3-phenylprop-2-en-1-one (pH 7.4, 37°C) [Reyes-Chilpa 2006]; 0.173 mM for 1,3,5,6-tetrahydroxy-2-(3-hydroxy-3-methylbutyl)-xanthone (pH 7.4, 37°C) [Reyes-Chilpa 2006]; 0.41 mM for Omeprazole (pH 7.4, 37°C) [Reyes-Chilpa 2006]; 0.638 mM for mammea C/OA (pH 7.4, 37°C) [Reyes-Chilpa 2006]; 1.581 mM for 6-desoxyjacareubin (pH 7.4, 37°C) [Reyes-Chilpa 2006]; 1.605 mM for 1-hydroxy-3,5,6-tri-O-acetyl-2(3,3-dimethyl-allyl)-xanthone (pH 7.4, 37°C) [Reyes-Chilpa 2006]
Localisation in Canis lupus familiaris: membrane [Reyes-Chilpa 2006]; membrane (apical membrane) [Shin 2009]
Source tissue in Canis lupus familiaris: stomach (mucosa) [Reyes-Chilpa 2006]; oxyntic cell [Shin 2009]; renal medulla [Shin 2009]; stomach [Shin 2009]
Post-translational modification in Canis lupus familiaris: glycoprotein (N-glycosylation of the beta subunit) [Shin 2009]
Variants in Canis lupus familiaris: K791S (the mutation greatly reduces enzyme activity as well as increases the Ki for 2-methyl-8-(phenylmethoxy)imidazo[1,2-a]pyridine-3-acetonitrile) [Shin 2009]; mutations towards the exoplasmic surface of TM4, TM5, TM6, the loop between TM5 and TM6, and one site at the end of TM8 altered either the Ki or change the nature of inhibition from strictly competitive to mixed or even non-competitive without affecting ion affinity [Shin 2009]
Subunits in Canis lupus familiaris: heterodimer (alphabeta structure, determination of the primary structure of the gastric H,K-ATPase alpha subunit containing the catalytic site, sequence comparison) [Shin 2009]; a cluster of intramembranal carboxylic amino acids is located in the middle of the transmembrane segments TM4, TM5,TM6, and TM8 of the alpha-subunit that contains the ion binding domain in this enzyme and the ATPase [Shin 2009]
pH optimum in Canis lupus familiaris: 7.4 (assay at) [Reyes-Chilpa 2006]
Temperature optimum in Canis lupus familiaris: 37 °C (assay at) [Reyes-Chilpa 2006]
Names used in Canis lupus familiaris: gastric H+,K+-ATPase [Reyes-Chilpa 2006]; gastric HK-ATPase [Shin 2009]; the enzyme is a member of the P2-type ATPase family [Shin 2009]

Protein in Mus musculus: studied in [Codina 2005, Pestov 2006, Yu 2009, Miyazaki 2016]; isozymes colonic HKalpha2 and gastric HKalpha1 [Codina 2006]
Natural substrates and products in Mus musculus: ATP + H2O + H+/in + K+/out -> ADP + phosphate + H+/out + K+/in (it is also involved in maintainance of chronic metabolic alkalosis due to upregulation in hypokalemia, regulation of colonic HKalpha2 transcription and expression, overview) [Codina 2006]; ATP + H2O + H+/in + K+/out -> ADP + phosphate + H+/out + K+/in (the H+/K+-ATPase alpha2 gene of renal collecting duct and distal colon plays a central role in potassium and acid-base homeostasis, regulation, overview. Sp1 plays an important and positive role in controlling basal HKalpha2 gene expression in mIMCD3 cells in vivo and in vitro) [Yu 2009]; ATP + H2O + H+[side 1] + K+[side 2] -> ADP + phosphate + H+[side 2] + K+[side 1] [Miyazaki 2016]
Substrates and products in Mus musculus: ATP + H2O + H+/in + K+/out -> ADP + phosphate + H+/out + K+/in [Codina 2006, Yu 2009]
Cofactors in Mus musculus: ATP [Yu 2009]
Activators (+) in Mus musculus: Sp1 protein, a member of the Sp/Krüppel-like factor transcription factors. Sp1, but not Sp3, binds to this promoter region of the HKalpha2 gene in mIMCD3 cells in vivo and transactivates the gene expression. siRNA knockdown of Sp1 inhibits endogenous HKalpha2 mRNA expression [Yu 2009]
Inhibitors (-) in Mus musculus: Omeprazole (inhibits HKalpha1) [Codina 2006]; Ouabain (inhibits HKalpha2, but not HKalpha1) [Codina 2006]; SCH 28080 (inhibits HKalpha1, but not HKalpha2) [Codina 2006]; SCH28080 (i.e., 2-methyl-8-(phenylmethoxy)imidazo[1,2-a]pyridine-3-acetonitrile) [Miyazaki 2016]
Function in Mus musculus: physiological function (the enzyme in stria vascularis contributes to pH regulation of cochlear endolymph but not to K+ secretion) [Miyazaki 2016]
Localisation in Mus musculus: membrane [Codina 2005, Codina 2006, Yu 2009]; apical plasma membrane (in complex with beta1-subunit) [Pestov 2006]
Source tissue in Mus musculus: colon [Codina 2005]; prostate gland (anterior) [Pestov 2006]; colon (colonic HKalpha2) [Codina 2006]; kidney (HKalpha1 and HKalpha2) [Codina 2006]; stomach (gastric HKalpha1) [Codina 2006]; collecting duct [Yu 2009]; colon (distal) [Yu 2009]; epithelial cell [Yu 2009]; mIMCD-3 cell [Yu 2009]; stomach [Miyazaki 2016]; stria vascularis [Miyazaki 2016]
Variants in Mus musculus: targeted deletion of the nongastric H-K-ATPase alpha-subunit, mutant transcript present in amounts comparable to those of wild-type [Pestov 2006]; construction of HKalpha1-deficient and HKalpha2-deficient mice, phenotypes with deprived H+,K+-ATPase activities, overview [Codina 2006]
Subunits in Mus musculus: dimer (alphabeta composition of HKalpha1 and HKalpha2) [Codina 2006]
pH optimum in Mus musculus: 6.3-8 (remarkable reduction in acidification of anterior prostate fluids from 6.38 for wild-type to 6.96 for homozygous mutants) [Pestov 2006]
Cloning in Mus musculus: transfection of Saccharomyces cerevisiae AH109 with pGBKT7 containing an insert encoding the 84 carboxy-terminal acids of HKalpha2, cotransfection of HEK-293 cells with HKalpha2 plus NKbeta1 [Codina 2005]; gene HKalpha2, the -144/-135 element is important for HKalpha2 promoter activity, regulation of gene expression and interaction with Sp1 protein, expression analysis, overview [Yu 2009]
Application in Mus musculus: CD63 functions as a negative regulator of the colonic H+-K+-ATPase, specifically interacts with carboxy terminus of the enzyme, supression of CD63 protein synthesis in HEK-293 cells increases Rb+ uptake by the HKalpha2/NKbeta1 complex [Codina 2005]; medicine (nongastric H-K-ATPase is required for acidification of luminal prostate fluids, operates as a proton pump, beta1 is an authentic subunit of nongastric H-K-ATPase in vivo, apical localization of beta1 in the prostate is completely dependent on its association with the enzyme alpha-subunit) [Pestov 2006]
Names used in Mus musculus: H+-K+-ATPase [Codina 2005]; HKalpha2 [Codina 2005, Codina 2006, Yu 2009]; Atp12a [Pestov 2006]; H-K-ATPase [Pestov 2006]; H+,K+-adenosine triphosphatase [Codina 2006]; H+,K+-ATPase [Codina 2006]; HKalpha1 [Codina 2006]; the enzymes belong to the X+,K+-ATPase superfamily [Codina 2006]; H+-K+-ATPase alpha2 [Yu 2009]; H+,K+ ATPase [Miyazaki 2016]; H,K-ATPase [Miyazaki 2016]

References:
[Grishin 1999] Grishin, A.V.; Reinhard, J.; Dunbar, L.A.; Courtois-Coutry, N.; Wang, T.; Giebisch, G.; Caplan, M.J. Nongastric H+,K+-ATPase: Cell biologic and functional properties (1999), Semin. Nephrol., 19, 421-430.
[Crambert 2002] Crambert, G.; Horisberger, J.D.; Modyanov, N.N.; Geering, K. Human nongastric H+-K+-ATPase: transport properties of ATP1al1 assembled with different beta-subunits (2002), Am. J. Physiol., 283, C305-314.
[Kraut 2001] Kraut, J.A.; Helander, K.G.; Helander, H.F.; Iroezi, N.D.; Marcus, E.A.; Sachs, G. Detection and localization of H+-K+-ATPase isoforms in human kidney (2001), Am. J. Physiol. Renal. Physiol., 281, F763-768.
[Modyanov 2003] Modyanov, N.; Pestov, N.; Adams, G.; Crambert, G.; Tillekeratne, M.; Zhao, H.; Korneenko, T.; Shakhparonov, M.; Geering, K. Nongastric H,K-ATPase: structure and functional properties (2003), Ann. N. Y. Acad. Sci., 986, 183-187.
[Codina 2005] Codina, J.; Li, J.; DuBose, T.D., Jr. CD63 interacts with the carboxy terminus of the colonic H+-K+-ATPase to increase plasma membrane localization and 86Rb+ uptake (2005), Am. J. Physiol., 288, C1279-C1286.
[Pestov 2006] Pestov, N.B.; Korneenko, T.V.; Shakhparonov, M.I.; Shull, G.E.; Modyanov, N.N. Loss of acidification of anterior prostate fluids in Atp12a-null mutant mice indicates that nongastric H-K-ATPase functions as proton pump in vivo (2006), Am. J. Physiol., 291, C366-C374.
[Chourasia 2005] Chourasia, M.; Sastry, G.M.; Sastry, G.N. Proton binding sites and conformational analysis of H+K+-ATPase (2005), Biochem. Biophys. Res. Commun., 336, 961-966.
[Lerner 2006] Lerner, M.; Lemke, D.; Bertram, H.; Schillers, H.; Oberleithner, H.; Caplan, M.J.; Reinhardt, J. An extracellular loop of the human non-gastric H,K-ATPase a-subunit is involved in apical plasma membrane polarization (2006), Cell. Physiol. Biochem., 18, 75-84.
[Johansson 2004] Johansson, M.; Jansson, T.; Pestov, N.B.; Powell, T.L. Non-Gastric H+/K+ATPase is present in the microvillous membrane of the human placental syncytiotrophoblast (2004), Placenta, 25, 505-511.
[Swarts 2007] Swarts, H.G.; Koenderink, J.B.; Willems, P.H.; De Pont, J.J. The human non-gastric H,K-ATPase has a different cation specificity than the rat enzyme (2007), Biochim. Biophys. Acta, 1768, 580-589.
[Reyes-Chilpa 2006] Reyes-Chilpa, R.; Baggio, C.H.; Alavez-Solano, D.; Estrada-Muniz, E.; Kauffman, F.C.; Sanchez, R.I.; Mesia-Vela, S. Inhibition of gastric H+,K+-ATPase activity by flavonoids, coumarins and xanthones isolated from Mexican medicinal plants (2006), J. Ethnopharmacol., 105, 167-172.
[Siddaraju 2007] Siddaraju, M.N.; Dharmesh, S.M. Inhibition of gastric H+,K+-ATPase and Helicobacter pylori growth by phenolic antioxidants of Zingiber officinale (2007), Mol. Nutr. Food Res., 51, 324-332.
[Codina 2006] Codina, J.; DuBose, T.D. Molecular regulation and physiology of the H+,K+-ATPases in kidney (2006), Semin. Nephrol., 26, 345-351.
[Yu 2009] Yu, Z.; Li, M.; Zhang, D.; Xu, W.; Kone, B.C. Sp1 trans-activates the murine H+-K+-ATPase {alpha}2 subunit gene (2009), Am. J. Physiol. Renal Physiol., 297, 63-70.
[Vesper 2009] Vesper, B.J.; Jawdi, A.; Altman, K.W.; Haines, G.K.; Tao, L.; Radosevich, J.A. The effect of proton pump inhibitors on the human microbiota (2009), Curr. Drug Metab., 10, 84-89.
[Fujii 2009] Fujii, T.; Takahashi, Y.; Ikari, A.; Morii, M.; Tabuchi, Y.; Tsukada, K.; Takeguchi, N.; Sakai, H. Functional association between K+-Cl- cotransporter-4 and H+,K+-ATPase in the apical canalicular membrane of gastric parietal cells (2009), J. Biol. Chem., 284, 619-629.
[Shin 2009] Shin, J.M.; Munson, K.; Vagin, O.; Sachs, G. The gastric HK-ATPase: structure, function, and inhibition (2009), Pflugers Arch., 457, 609-622.
[Fang 2013] Fang, H.; Jin, L.; Zai, W.; Song, Y.; Wang, J.; Huang, N. Synthesis and H+/K+-ATPase inhibitory activity of 2-phenyl-6,7-dihydrobenzofuran-4(5H)-one oxime ether derivatives (2013), AIDS Res. Hum. Retroviruses, 634-638, 1192-1195.
[Liu 2014] Liu, J.; Huang, N.; Li, N.; Liu, S.; Li, M.; Li, H.; Luo, X.; Wang, Y.; Li, L.; Zou, Q.; Liu, Y.; Yang, T. 2-(1H-benzimidazol-2-yl)-4,5,6,7-tetrahydro-2H-indazol-3-ol, a benzimidazole derivative, inhibits T cell proliferation involving H+/K+-ATPase inhibition (2014), Molecules, 19, 17173-17186.
[Wang 2015] Wang, J.; Barbuskaite, D.; Tozzi, M.; Giannuzzo, A.; Sorensen, C.E.; Novak, I. Proton pump inhibitors inhibit pancreatic secretion: role of gastric and non-gastric H+/K+-ATPases (2015), PLoS ONE, 10, e0126432.
[Rakesh 2016] Rakesh, K.P.; Shantharam, C.S.; Manukumar, H.M. Synthesis and SAR studies of potent H+/K+-ATPase inhibitors of quinazolinone-Schiff's base analogues (2016), Bioorg. Chem., 68, 1-8 .
[Miyazaki 2016] Miyazaki, H.; Wangemann, P.; Marcus, D.C. The gastric H,K-ATPase in stria vascularis contributes to pH regulation of cochlear endolymph but not to K secretion (2016), BMC Physiol., 17, 1-1 .
[Badanavalu Chandrashekar 2016] Badanavalu Chandrashekar, K.; Dharmesh, S.M. Gastro protective and H+, K+-ATPase/H. pylori inhibitory properties of pectic polysaccharides from potato (2016), Int. J. Biol. Macromol., 84, 385-393 .